Activity-based protein profiling for biochemical pathway discovery in cancer
Activity-based protein profiling for biochemical pathway discovery in cancer. Daniel K. Nomura, et al. Nat Rev Cancer. ;10(9):630-638. PMC3021511, F3

a) Amino terminal labelling techniques use chemical or enzymatic methods to selectively label neo-N termini that are created on protease treatment. The labelled N-terminal peptides can then be enriched through positive selection methods (such as the subtiligase method) or, alternatively, the internal unmodified peptides can be removed through negative selection methods (such as terminal amine isotopic labelling of substrates (TAILS) methods). The remaining pool of enriched labelled neo-N termini can then be analysed using tandem mass spectrometry (MS) and the exact sites of proteolytic cleavage can be assigned. b) An alternative proteomic method for protease substrate identification, Protein Topography and Migration Analysis Platform (PROTOMAP) combines one-dimensional (1D) SDS–PAGE fractionation with liquid chromatograpy (LC)–MS analysis. In a typical PROTOMAP experiment, proteomes from control (Ctrl; red) and experimental (protease-active) (Expt; blue) systems are separated by 1D SDS–PAGE. The lanes are cut into bands at fixed intervals, digested with trypsin and analysed by LC–MS/MS to generate data that are integrated into peptographs, which plot sequence coverage for a given protein in the horizontal dimension (N to C terminus; left to right) versus gel migration in the vertical dimension. Spectral count values for each protein in each gel band provide quantitation. Cleaved proteins are identified by shifts in migration from higher to lower molecular weight (MW) in Ctrl versus Expt systems.
